Drug: Ertugliflozin pidolate
KEGG drug D11043
Also called: Ertugliflozin L-pyroglutamic acid; Steglatro (TN)

## Properties
Formula: C22H25ClO7. C5H7NO3
Exact mass: 565.1715
Mol weight: 565.99

## Efficacy
Antidiabetic, SGLT-2 inhibitor

## Diseases
Type 2 diabetes mellitus

## Targets
SLC5A2 (SGLT2)

## Metabolism
Enzyme: UGT1A9, UGT2B7

## Class
Antidiabetic agent
DG02044  Hypoglycemic agent
DG01794  SGLT2 inhibitor
Metabolizing enzyme substrate
DG02924  UGT substrate
DG03188  UGT1A9 substrate
DG03190  UGT2B7 substrate

## Classification
Anatomical Therapeutic Chemical (ATC) classification > A ALIMENTARY TRACT AND METABOLISM > A10 DRUGS USED IN DIABETES > A10B BLOOD GLUCOSE LOWERING DRUGS, EXCL. INSULINS > A10BK Sodium-glucose co-transporter 2 (SGLT2) inhibitors > A10BK04 Ertugliflozin
USP drug classification > Blood Glucose Regulators > Antidiabetic Agents > Sodium-Glucose Co-Transporter 2 (SGLT2) Inhbitor > Ertugliflozin
USP drug classification > Cardiovascular Agents > Sodium-Glucose Co-transporter 2 (SGLT2) Inhibitors > Ertugliflozin
USP drug classification > Kidney Agents > Sodium-Glucose Co-transporter 2 (SGLT2) Inhibitors > Ertugliflozin
Drug groups > Antidiabetic agent > DG02044  Hypoglycemic agent > DG01794  SGLT2 inhibitor > DG02836  Ertugliflozin
Drug groups > Metabolizing enzyme substrate > DG02924  UGT substrate > DG03188  UGT1A9 substrate > DG02836  Ertugliflozin
Drug groups > Metabolizing enzyme substrate > DG02924  UGT substrate > DG03190  UGT2B7 substrate > DG02836  Ertugliflozin
Drug classes > Antidiabetic agent > DG01794  SGLT2 inhibitor
Drug classes > Antidiabetic agent > DG02044  Hypoglycemic agent
Target-based classification of drugs > Transporters > Solute carrier family > SLC5 > SLC5A2 (SGLT2)
New drug approvals in the USA [br08319.html] > New molecular entities and new therapeutic biological products
New drug approvals in Europe [br08329.html] > European public assessment reports (EPAR) authorised medicine
New drug approvals in the USA, Europe and Japan [br08328.html] > Approval dates by FDA, EMA and PMDA
Drug metabolizing enzymes and transporters [br08309.html] > Drug metabolizing enzymes

## Comment
ATC code: A10BK04
Chemical structure group: DG02836
Product (DG02836): D11043<US>
Product (mixture): D11066<US> D11067<US>

## Cross-references
CAS: 1210344-83-4
PubChem: 355052577
